GKN1
Organism: Homo sapiens
Identifier: Q9NS71
Protein name: Gastrokine-1

Regulation collected from pathway and interaction resources:
AR (Androgen receptor) regulates transcription of GKN1 [HTRIdb; PMID 20610535]
NKX6-3 (Homeobox protein Nkx-6.3) induces transcription of GKN1 [SIGNOR; PMID 26314965]
hsa-miR-548d targets the mRNA of GKN1 [miRTarBase; PMID 35666636]

Intercellular roles and location: ecm, extracellular, intracellular, ligand, secreted, transmembrane